MNXR179139: Phosphatidate cytidylyltransferase

Reaction: CTP + 12dag3p_BS = diphosphate + cdpdag_BS
Not balanced or not checked.

The same reaction in each source database:
- ModelSEED rxn30092 (Phosphatidate cytidylyltransferase; CDS1_1): CTP + 12dag3p_BS = PPi + cdpdag_BS
- ModelSEED rxn30093 (Phosphatidate cytidylyltransferase; CDS1_2): CTP + 12dag3p_BS = PPi + cdpdag_BS
